RHEA:30007: ABC-type L-arabinose transporter

Enzyme classification: EC 7.5.2.12, ABC-type L-arabinose transporter; EC 7.5.2.13, ABC-type D-xylose/L-arabinose transporter
Equation: L-arabinose(out) + ATP + H2O = L-arabinose(in) + ADP + phosphate + H(+)
Left side:
- L-arabinose [L-arabinopyranose] (outside): CHEBI:17535; formula C5H10O5, charge 0; SMILES OC1OC[C@H](O)[C@H](O)[C@H]1O
- ATP [ATP(4−)]: CHEBI:30616; formula C10H12N5O13P3, charge -4; SMILES Nc1ncnc2c1ncn2[C@@H]1O[C@H](COP(=O)([O-])OP(=O)([O-])OP(=O)([O-])[O-])[C@@H](O)[C@H]1O
- H2O [water]: CHEBI:15377; formula H2O, charge 0; SMILES O
Right side:
- L-arabinose [L-arabinopyranose] (inside): CHEBI:17535; formula C5H10O5, charge 0; SMILES OC1OC[C@H](O)[C@H](O)[C@H]1O
- ADP [ADP(3−)]: CHEBI:456216; formula C10H12N5O10P2, charge -3; SMILES Nc1ncnc2c1ncn2[C@@H]1O[C@H](COP(=O)([O-])OP(=O)([O-])[O-])[C@@H](O)[C@H]1O
- phosphate [hydrogenphosphate]: CHEBI:43474; formula HO4P, charge -2; SMILES O=P([O-])([O-])O
- H(+) [hydron]: CHEBI:15378; formula H, charge 1; SMILES [H+]
Reaction SMILES (left to right): OC1OC[C@H](O)[C@H](O)[C@H]1O.NC1=NC=NC2=C1N=CN2[C@@H]1O[C@H](COP(=O)([O-])OP(=O)([O-])OP(=O)([O-])[O-])[C@@H](O)[C@H]1O.[H]O[H]>>OC1OC[C@H](O)[C@H](O)[C@H]1O.NC1=NC=NC2=C1N=CN2[C@@H]1O[C@H](COP(=O)([O-])OP(=O)([O-])[O-])[C@@H](O)[C@H]1O.O=P([O-])([O-])O.[H+]
Status: approved, transport across a membrane, chemically balanced.
Gene Ontology function: GO:0015612 ABC-type L-arabinose transporter activity
Cross-references: EcoCyc ABC-2-RXN; MetaCyc ABC-2-RXN

Enzymes curated in Swiss-Prot (45 proteins, 39 organisms):
- Haloferax volcanii (strain ATCC 29605 / DSM 3757 / JCM 8879 / NBRC 14742 / NCIMB 2012 / VKM B-1768 / DS2) (Halobacterium volcanii): xacJ, Xylose/arabinose import ATP-binding protein XacJ (D4GP38; physiological direction left-to-right; experimental; PMID:31089701); xacK, Xylose/arabinose import ATP-binding protein XacK (D4GP39; physiological direction left-to-right; experimental; PMID:31089701)
- Sulfolobus acidocaldarius (strain ATCC 33909 / DSM 639 / JCM 8929 / NBRC 15157 / NCIMB 11770): xylG, Xylose/arabinose import ATP-binding protein XylG (P0DTT6; physiological direction left-to-right; experimental; PMID:29150511)
- Azospirillum brasilense: araG, Arabinose import ATP-binding protein AraG (Q1JUP7; by sequence model)
- Burkholderia ambifaria (strain ATCC BAA-244 / DSM 16087 / CCUG 44356 / LMG 19182 / AMMD) (Burkholderia cepacia (strain AMMD)): araG2, Arabinose import ATP-binding protein AraG 2 (Q0B5V4; by sequence model); araG1, Arabinose import ATP-binding protein AraG 1 (Q0BIE1; by sequence model)
- Burkholderia cenocepacia (strain HI2424): araG2, Arabinose import ATP-binding protein AraG 2 (A0B3Z7; by sequence model); araG1, Arabinose import ATP-binding protein AraG 1 (A0K4E8; by sequence model)
- Burkholderia lata (strain ATCC 17760 / DSM 23089 / LMG 22485 / NCIMB 9086 / R18194 / 383): araG2, Arabinose import ATP-binding protein AraG 2 (Q39BJ8; by sequence model); araG1, Arabinose import ATP-binding protein AraG 1 (Q39JR1; by sequence model)
- Burkholderia mallei (strain ATCC 23344): araG, Arabinose import ATP-binding protein AraG (Q62GY9; by sequence model)
- Burkholderia orbicola (strain AU 1054): araG2, Arabinose import ATP-binding protein AraG 2 (Q1BJW2; by sequence model); araG1, Arabinose import ATP-binding protein AraG 1 (Q1BZA2; by sequence model)
- Burkholderia pseudomallei (strain 1710b): araG, Arabinose import ATP-binding protein AraG (Q3JNJ9; by sequence model)
- Burkholderia pseudomallei (strain K96243): araG, Arabinose import ATP-binding protein AraG (Q63QQ7; by sequence model)
- Burkholderia thailandensis (strain ATCC 700388 / DSM 13276 / CCUG 48851 / CIP 106301 / E264): araG1, Arabinose import ATP-binding protein AraG 1 (Q2SZC2; by sequence model); araG2, Arabinose import ATP-binding protein AraG 2 (Q2T4S8; by sequence model)
- Chromohalobacter israelensis (strain ATCC BAA-138 / DSM 3043 / CIP 106854 / NCIMB 13768 / 1H11) (Chromohalobacter salexigens): araG, Arabinose import ATP-binding protein AraG (Q1QYT1; by sequence model)
- Escherichia coli (strain K12): araG, Arabinose import ATP-binding protein AraG (P0AAF3; by sequence model)
- Escherichia coli (strain UTI89 / UPEC): araG, Arabinose import ATP-binding protein AraG (Q1RAN8; by sequence model)
- Escherichia coli O157:H7: araG, Arabinose import ATP-binding protein AraG (P0AAF5; by sequence model)
- Escherichia coli O6:H1 (strain CFT073 / ATCC 700928 / UPEC): araG, Arabinose import ATP-binding protein AraG (P0AAF4; by sequence model)
- Escherichia coli O6:K15:H31 (strain 536 / UPEC): araG, Arabinose import ATP-binding protein AraG (Q0TGT7; by sequence model)
- Geobacillus stearothermophilus (Bacillus stearothermophilus): araG, L-arabinose transport ATP-binding protein AraG (Q9S472)
- Halalkalibacterium halodurans (strain ATCC BAA-125 / DSM 18197 / FERM 7344 / JCM 9153 / C-125) (Bacillus halodurans): araG, L-arabinose transport ATP-binding protein AraG (Q9K7C3)
- Mannheimia succiniciproducens (strain KCTC 0769BP / MBEL55E): araG, Arabinose import ATP-binding protein AraG (Q65WJ1; by sequence model)
- Paraburkholderia xenovorans (strain LB400): araG, Arabinose import ATP-binding protein AraG (Q13U53; by sequence model)
- Pectobacterium atrosepticum (strain SCRI 1043 / ATCC BAA-672) (Erwinia carotovora subsp. atroseptica): araG, Arabinose import ATP-binding protein AraG (Q6D4W8; by sequence model)
- Pseudomonas fluorescens (strain Pf0-1): araG, Arabinose import ATP-binding protein AraG (Q3K8M7; by sequence model)
- Pseudomonas savastanoi pv. phaseolicola (strain 1448A / Race 6) (Pseudomonas syringae pv. phaseolicola (strain 1448A / Race 6)): araG, Arabinose import ATP-binding protein AraG (Q48IS7; by sequence model)
- Pseudomonas syringae pv. syringae (strain B728a): araG, Arabinose import ATP-binding protein AraG (Q4ZTW1; by sequence model)
- Pseudomonas syringae pv. tomato (strain ATCC BAA-871 / DC3000): araG, Arabinose import ATP-binding protein AraG (Q882I8; by sequence model)
- Ralstonia nicotianae (strain ATCC BAA-1114 / GMI1000) (Ralstonia solanacearum): araG, Arabinose import ATP-binding protein AraG (Q8XVS2; by sequence model)
- Rhizobium etli (strain ATCC 51251 / DSM 11541 / JCM 21823 / NBRC 15573 / CFN 42): araG, Arabinose import ATP-binding protein AraG (Q2K3Y7; by sequence model)
- Rhizobium johnstonii (strain DSM 114642 / LMG 32736 / 3841) (Rhizobium leguminosarum bv. viciae): araG, Arabinose import ATP-binding protein AraG (Q1MBG4; by sequence model)
- Rhizobium meliloti (strain 1021) (Ensifer meliloti) (Sinorhizobium meliloti): araG, Arabinose import ATP-binding protein AraG (Q92W56; by sequence model)
- Shigella boydii serotype 4 (strain Sb227): araG, Arabinose import ATP-binding protein AraG (Q322L1; by sequence model)
- Shigella dysenteriae serotype 1 (strain Sd197): araG, Arabinose import ATP-binding protein AraG (Q32HC7; by sequence model)
- Shigella flexneri: araG, Arabinose import ATP-binding protein AraG (Q83KP2; by sequence model)
- Shigella sonnei (strain Ss046): araG, Arabinose import ATP-binding protein AraG (Q3Z2S7; by sequence model)
- Vibrio parahaemolyticus serotype O3:K6 (strain RIMD 2210633): araG, Arabinose import ATP-binding protein AraG (Q87FK7; by sequence model)
- Yersinia pestis: araG, Arabinose import ATP-binding protein AraG (Q0WER5; by sequence model)
- Yersinia pestis bv. Antiqua (strain Antiqua): araG, Arabinose import ATP-binding protein AraG (Q1C7J0; by sequence model)
- Yersinia pestis bv. Antiqua (strain Nepal516): araG, Arabinose import ATP-binding protein AraG (Q1CIX6; by sequence model)
- Yersinia pseudotuberculosis serotype I (strain IP32953): araG, Arabinose import ATP-binding protein AraG (Q66AF5; by sequence model)

Literature: PMID:2445996, PMID:2656640
